Curated chemical-gene interactions, Comparative Toxicogenomics Database
Organism: Homo sapiens

The compound results in decreased expression of protein:
- CYP1A1, CYP2B6, CYP2E1, CYP3A4, NR1I2, NR1I3 (PMID 22733800)
- CD14, ITGA4, ITGAX, LRP1 (PMID 11556524)
- ICAM1, SELP (PMID 17189874)
- BCL2 (PMID 20127008)
- NCAM1 (PMID 17273750)

The compound results in decreased activity of protein:
- CYP1A2, CYP2C9, CYP2D6 (PMID 19909766)
- CYP1A1, CYP2B6 (PMID 22733800)
- CYP3A4 (PMID 16041596)
- SLC47A1 (PMID 16928787)

The compound results in increased activity of protein:
- APAF1, CASP3, CASP7, CASP8, CASP9 (PMID 17273750)
- CASP1 (PMID 16723495)

The compound affects the expression of protein:
- AHR, GSTP1 (PMID 22733800)
- FSHB, PRL (PMID 435711)
- GAST (PMID 12503773)

The compound results in increased expression of protein:
- BAX (PMID 20127008)
- HRH2 (PMID 15961859)
- IFNG (PMID 10569698)
- IL18 (PMID 16723495)

The compound results in increased expression of mRNA:
- IFNG (PMID 10569698)

The compound results in decreased expression of mRNA:
- NCAM1 (PMID 17273750)

Interactions in context:
- ABCG2 protein affects the transport of the compound (PMID 15365089)
- the compound inhibits the reaction [ABCG2 protein results in increased export of bisbenzimide ethoxide trihydrochloride] (PMID 26907376)
- the compound inhibits the reaction [ADH1A protein results in increased oxidation of Ethanol] (PMID 23220590)
- the compound inhibits the reaction [ADH1B protein results in increased oxidation of Acetaldehyde] (PMID 23220590)
- the compound inhibits the reaction [ADH1B protein results in increased oxidation of Ethanol] (PMID 23220590)
- the compound inhibits the reaction [ADH1C protein results in increased oxidation of Ethanol] (PMID 23220590)
- the compound inhibits the reaction [ADH4 protein results in increased oxidation of Ethanol] (PMID 23220590)
- the compound inhibits the reaction [ADH5 protein results in increased oxidation of S-hydroxymethylglutathione] (PMID 23220590)
- the compound inhibits the reaction [ADH7 protein results in increased oxidation of Ethanol] (PMID 23220590)
- the compound promotes the reaction [Metformin results in decreased expression of ADIPOQ mRNA] (PMID 20956498)
- [Monocrotophos co-treated with the compound] results in increased expression of AHR protein (PMID 22733800)
- the compound inhibits the reaction [ALDH1A1 protein results in increased oxidation of Acetaldehyde] (PMID 23220590)
- the compound inhibits the reaction [ALDH3A1 protein results in increased oxidation of benzaldehyde] (PMID 23220590)
- CASP1 protein affects the reaction [the compound results in increased expression of IL18 protein] (PMID 16723495)
- the compound inhibits the reaction [lipopolysaccharide, E coli O55-B5 results in increased expression of CCL2 protein] (PMID 12107048)
- the compound inhibits the reaction [Cisplatin results in increased expression of CST3] (PMID 22525860)
- the compound inhibits the reaction [IL1B protein results in increased secretion of CXCL8 protein] (PMID 12065299)
- the compound inhibits the reaction [lipopolysaccharide, E coli O55-B5 results in increased expression of CXCL8 protein] (PMID 12107048)
- [Monocrotophos co-treated with the compound] results in increased expression of CYP1A1 protein (PMID 22733800)
- the compound inhibits the reaction [CYP1A2 protein results in increased metabolism of Tacrine] (PMID 7946932)
- NADP promotes the reaction [the compound inhibits the reaction [CYP1A2 protein results in increased metabolism of Tacrine]] (PMID 7946932)
- styrofoam analog promotes the reaction [the compound results in decreased activity of CYP1A2 protein] (PMID 19909766)
- [Monocrotophos co-treated with the compound] results in increased expression of CYP2B6 protein (PMID 22733800)
- styrofoam analog promotes the reaction [the compound results in decreased activity of CYP2C9 protein] (PMID 19909766)
- styrofoam analog promotes the reaction [the compound results in decreased activity of CYP2D6 protein] (PMID 19909766)
- [Monocrotophos co-treated with the compound] results in increased expression of CYP2E1 protein (PMID 22733800)
- the compound inhibits the reaction [CYP3A4 protein results in increased hydroxylation of Nifedipine] (PMID 18846481)
- [Monocrotophos co-treated with the compound] results in increased expression of CYP3A4 protein (PMID 22733800)
- styrofoam analog promotes the reaction [the compound results in decreased activity of CYP3A4 protein] (PMID 19909766)
- the compound inhibits the reaction [EGFR protein results in increased phosphorylation of EGFR protein] (PMID 17295779)
- [Monocrotophos co-treated with the compound] results in increased expression of GSTP1 protein (PMID 22733800)
- Burimamide inhibits the reaction [[Cyclic AMP binds to and results in decreased activity of HRH2 protein] which results in decreased abundance of the compound] (PMID 9681472)
- the compound binds to and results in decreased activity of HRH2 protein (PMID 1912125, 2461127, 9681472)
- [the compound binds to and results in decreased activity of HRH2 protein] results in decreased susceptibility to [Histamine co-treated with [Oxygen deficiency co-treated with Oxygen]] (PMID 22926047)
- [the compound binds to and results in decreased activity of HRH2 protein] which affects the susceptibility to Metformin (PMID 16632449)
- [the compound binds to and results in decreased activity of HRH2 protein] which results in decreased abundance of Cyclic AMP (PMID 9681472)
- the compound binds to and results in increased activity of HRH2 protein (PMID 16723495)
- the compound inhibits the reaction [HRH2 protein promotes the reaction [Histamine results in increased expression of IL16 protein]] (PMID 12235264)
- the compound inhibits the reaction [Histamine inhibits the reaction [Lipopolysaccharides results in increased expression of IFNG protein]] (PMID 10569698)
- Famotidine inhibits the reaction [the compound results in increased expression of IL18 protein] (PMID 16723495)
- N-(2-(4-bromocinnamylamino)ethyl)-5-isoquinolinesulfonamide inhibits the reaction [the compound results in increased expression of IL18 protein] (PMID 16723495)
- Ranitidine inhibits the reaction [the compound results in increased expression of IL18 protein] (PMID 16723495)
- the compound inhibits the reaction [IL1B protein results in increased activity of [RELA protein binds to NFKB1 protein]] (PMID 12065299)
- the compound inhibits the reaction [lipopolysaccharide, E coli O55-B5 affects the localization of and results in increased activity of NFKB1 protein] (PMID 12107048)
- [Monocrotophos co-treated with the compound] results in increased expression of NR1I2 protein (PMID 22733800)
- [Monocrotophos co-treated with the compound] results in increased expression of NR1I3 protein (PMID 22733800)
- the compound inhibits the reaction [Histamine results in increased expression of PDE4B mRNA] (PMID 11131300)
- the compound inhibits the reaction [lipopolysaccharide, E coli O55-B5 affects the localization of and results in increased activity of RELA protein] (PMID 12107048)
- the compound inhibits the reaction [SLC22A1 protein results in increased uptake of Ethidium] (PMID 19357179)
- 1-Methyl-4-phenylpyridinium inhibits the reaction [SLC22A2 protein results in increased uptake of the compound] (PMID 15496291)
- the compound inhibits the reaction [SLC22A2 protein affects the transport of Tetraethylammonium] (PMID 15496291)
- the compound inhibits the reaction [SLC22A2 protein polymorphism results in increased uptake of 4-(4-dimethylaminostyryl)-1-methylpyridinium] (PMID 21599003)
- the compound inhibits the reaction [SLC22A2 protein results in increased uptake of 4-(4-dimethylaminostyryl)-1-methylpyridinium] (PMID 21599003)
- the compound inhibits the reaction [SLC22A2 protein results in increased uptake of Ethidium] (PMID 19357179)
- p-Aminohippuric Acid inhibits the reaction [SLC22A2 protein results in increased uptake of the compound] (PMID 15496291)
- SLC22A2 gene polymorphism results in decreased susceptibility to the compound (PMID 22525860)
- SLC22A2 protein results in increased uptake of the compound (PMID 15496291, 16006492)
- the compound inhibits the reaction [SLC22A3 protein results in increased uptake of 1-Methyl-4-phenylpyridinium] (PMID 21697722)
- the compound inhibits the reaction [SLC22A3 protein results in increased uptake of Ethidium] (PMID 19357179)
- the compound inhibits the reaction [SLC22A3 protein results in increased uptake of Metformin] (PMID 21697722)
- SLC22A3 protein results in increased transport of the compound (PMID 18253050)
- 1-Methyl-4-phenylpyridinium inhibits the reaction [SLC22A6 protein results in increased uptake of the compound] (PMID 15496291)
- the compound inhibits the reaction [SLC22A6 protein affects the transport of p-Aminohippuric Acid] (PMID 15496291)
- p-Aminohippuric Acid inhibits the reaction [SLC22A6 protein results in increased uptake of the compound] (PMID 15496291)
- SLC22A6 protein results in increased uptake of the compound (PMID 15496291, 16006492, 16098483)
- SLC22A7 protein results in increased uptake of the compound (PMID 16006492)
- the compound inhibits the reaction [SLC22A8 protein affects the transport of estrone sulfate] (PMID 15496291)
- Probenecid inhibits the reaction [SLC22A8 protein affects the transport of the compound] (PMID 16006492)
- SLC22A8 protein affects the transport of the compound (PMID 11306713)
- SLC22A8 protein results in increased uptake of the compound (PMID 16006492, 16098483)
- the compound inhibits the reaction [SLC47A1 protein results in increased uptake of 4-(4-dimethylaminostyryl)-1-methylpyridinium] (PMID 21599003)
- the compound inhibits the reaction [SLC47A1 protein results in increased uptake of Cadmium] (PMID 27871888)
- SLC47A1 protein affects the transport of the compound (PMID 16928787)
- the compound inhibits the reaction [SLC47A2 protein results in increased uptake of 4-(4-dimethylaminostyryl)-1-methylpyridinium] (PMID 21599003)
- the compound inhibits the reaction [SLC47A2 protein results in increased uptake of Cadmium] (PMID 27871888)
- the compound inhibits the reaction [Dimaprit inhibits the reaction [Lipopolysaccharides results in increased expression of TNF protein]] (PMID 9088875)

Effects on cell and tissue processes:
- the compound inhibits the reaction [Metformin results in decreased adipose tissue development], in Adipocytes, Cells, Cultured (PMID 20956498)
- [the compound results in decreased expression of NCAM protein] which results in increased apoptotic process, in Salivary Glands, Tumor Cells, Cultured (PMID 17273750)
- the compound results in increased apoptotic process, in Caco-2 Cells (PMID 15573918)
- the compound results in increased apoptotic process, in Colon, Epithelial Cells, Cell Line, Tumor (PMID 15573918)
- the compound results in increased apoptotic process, in T-Lymphocytes, Cell Line, Tumor (PMID 15301427)
- the compound results in increased apoptotic process, in Salivary Glands, Tumor Cells, Cultured (PMID 17273750)
- the compound results in increased apoptotic process, in Stomach, Cell Line, Tumor (PMID 20127008)
- the compound results in increased ATP hydrolysis activity, in Breast, Cell Line, Tumor (PMID 34871754)
- the compound inhibits the reaction [Cisplatin results in increased cell death], in Kidney Tubules, Proximal, Cells, Cultured (PMID 29738843)
- the compound promotes the reaction [Mustard Gas results in increased cell death], in Hep G2 Cells (PMID 31863871)
- [the compound co-treated with Histamine] results in decreased cell population proliferation, in Caco-2 Cells (PMID 15573918)
- the compound results in decreased cell population proliferation, in Stomach, Cell Line, Tumor (PMID 20127008)
- the compound results in decreased cell population proliferation, in Brain, Cell Line, Tumor (PMID 8875466)
- the compound inhibits the reaction [[Dapsone results in increased oxidation of Ferrous Compounds] which results in increased heme oxidation], in Erythrocytes (PMID 19998329)
- the compound inhibits the reaction [Clonidine results in decreased histamine secretion mediated by immunoglobulin], in Basophils (PMID 2441713)
- the compound inhibits the reaction [Clonidine results in decreased histamine secretion mediated by immunoglobulin], in Mast Cells (PMID 2441713)
- the compound results in increased histamine secretion mediated by immunoglobulin, in Plasma (PMID 6469082)
- the compound results in increased lactate dehydrogenase activity, in Liver (PMID 16208625)
- the compound results in increased negative regulation of ion transmembrane transporter activity, in Astrocytes, Cells, Cultured (PMID 12485400)
- [the compound results in increased negative regulation of ion transmembrane transporter activity] which results in decreased uptake of 1-Methyl-4-phenylpyridinium, in Astrocytes, Cells, Cultured (PMID 12485400)
- [the compound co-treated with Nifedipine] affects regulation of blood pressure, in Blood Vessels (PMID 2662728)
- the compound results in decreased regulation of blood pressure, in Arteries (PMID 4029550)
- [the compound co-treated with Nifedipine] affects regulation of heart rate, in Heart (PMID 2662728)
- the compound affects xenobiotic transport, in MCF-7 Cells (PMID 34953865)
- the compound affects xenobiotic transport, in Breast, Cell Line, Tumor (PMID 34953865)
- [the compound affects xenobiotic transport] which affects the import of Biguanides, in MCF-7 Cells (PMID 34953865)
- [the compound affects xenobiotic transport] which affects the import of Biguanides, in Breast, Cell Line, Tumor (PMID 34953865)

Compound: Cimetidine (MeSH D002927)
